RHEA:38591: dTDP-epi-vancosaminyltransferase

Enzyme classification: EC 2.4.1.311, dTDP-epi-vancosaminyltransferase
Equation: dTDP-beta-L-4-epi-vancosamine + devancoaminyl-vancomycin = chloroorienticin B + dTDP + H(+)
Left side:
- dTDP-beta-L-4-epi-vancosamine [dTDP-β-L-4-epi-vancosamine(1−)]: CHEBI:75957; formula C17H28N3O13P2, charge -1; SMILES Cc1cn([C@H]2C[C@H](O)[C@@H](COP(=O)([O-])OP(=O)([O-])O[C@@H]3C[C@](C)([NH3+])[C@@H](O)[C@H](C)O3)O2)c(=O)[nH]c1=O
- devancoaminyl-vancomycin [devancoaminyl vancomycin zwitterion]: CHEBI:75953; formula C59H62Cl2N8O22, charge 0; SMILES C[NH2+][C@H](CC(C)C)C(=O)N[C@H]1C(=O)N[C@@H](CC(N)=O)C(=O)N[C@H]2C(=O)N[C@H]3C(=O)N[C@H](C(=O)N[C@H](C(=O)[O-])c4cc(O)cc(O)c4-c4cc3ccc4O)[C@H](O)c3ccc(c(Cl)c3)Oc3cc2cc(c3O[C@@H]2O[C@H](CO)[C@@H](O)[C@H](O)[C@H]2O)Oc2ccc(cc2Cl)[C@H]1O
Right side:
- chloroorienticin B [chloroorienticin B(1+)]: CHEBI:75963; formula C66H76Cl2N9O24, charge 1; SMILES C[NH2+][C@H](CC(C)C)C(=O)N[C@H]1C(=O)N[C@@H](CC(N)=O)C(=O)N[C@H]2C(=O)N[C@H]3C(=O)N[C@H](C(=O)N[C@H](C(=O)[O-])c4cc(O)cc(O)c4-c4cc3ccc4O)[C@H](O[C@H]3C[C@](C)([NH3+])[C@@H](O)[C@H](C)O3)c3ccc(c(Cl)c3)Oc3cc2cc(c3O[C@@H]2O[C@H](CO)[C@@H](O)[C@H](O)[C@H]2O)Oc2ccc(cc2Cl)[C@H]1O
- dTDP [dTDP(3−)]: CHEBI:58369; formula C10H13N2O11P2, charge -3; SMILES Cc1cn([C@H]2C[C@H](O)[C@@H](COP(=O)([O-])OP(=O)([O-])[O-])O2)c(=O)[nH]c1=O
- H(+) [hydron]: CHEBI:15378; formula H, charge 1; SMILES [H+]
Reaction SMILES (left to right): CC1=CN([C@H]2C[C@H](O)[C@@H](COP(=O)([O-])OP(=O)([O-])O[C@@H]3C[C@](C)([NH3+])[C@@H](O)[C@H](C)O3)O2)C(=O)NC1=O.C[NH2+][C@H](CC(C)C)C(=O)N[C@H]1C(=O)N[C@@H](CC(N)=O)C(=O)N[C@H]2C(=O)N[C@H]3C(=O)N[C@H](C(=O)N[C@H](C(=O)[O-])C4=CC(O)=CC(O)=C4C4=C(O)C=CC3=C4)[C@H](O)C3=CC(Cl)=C(C=C3)OC3=C\C2=C\C(=C/3O[C@@H]2O[C@H](CO)[C@@H](O)[C@H](O)[C@H]2O)OC2=CC=C(C=C2Cl)[C@H]1O>>C[NH2+][C@H](CC(C)C)C(=O)N[C@H]1C(=O)N[C@@H](CC(N)=O)C(=O)N[C@H]2C(=O)N[C@H]3C(=O)N[C@H](C(=O)N[C@H](C(=O)[O-])C4=CC(O)=CC(O)=C4C4=C(O)C=CC3=C4)[C@H](O[C@H]3C[C@](C)([NH3+])[C@@H](O)[C@H](C)O3)C3=CC(Cl)=C(C=C3)OC3=C\C2=C\C(=C/3O[C@@H]2O[C@H](CO)[C@@H](O)[C@H](O)[C@H]2O)OC2=CC=C(C=C2Cl)[C@H]1O.CC1=CN([C@H]2C[C@H](O)[C@@H](COP(=O)([O-])OP(=O)([O-])[O-])O2)C(=O)NC1=O.[H+]
Status: approved, chemically balanced.
Cross-references: KEGG R10595; MetaCyc RXN-14838

Enzymes curated in Swiss-Prot (1 proteins, 1 organisms):
- Amycolatopsis orientalis (Nocardia orientalis): gtfA, dTDP-epi-vancosaminyltransferase (P96558; experimental; PMID:15070728)

Literature: PMID:15070728, PMID:12874381
